Pathway figure: FGFC1 Exhibits Anti-Cancer Activity via Inhibiting NFKB Signaling Pathway in EGFR-Mutant NSCLC Cells
Paper: FGFC1 Exhibits Anti-Cancer Activity via Inhibiting NF-κB Signaling Pathway in EGFR-Mutant NSCLC Cells. Jingwen Feng, et al. Mar Drugs. 2022 Jan;20(1):76. PMC8781927, F6
Candidate Homo sapiens genes, from OCR of the figure and alias matching: CCND1, CDK4, TNF

Caption: The proposed mechanism of the effect of FGFC1 on NSCLC cells. The solid arrow indicates direct stimulatory modification and the blocked arrow indicates direct inhibitory modification.
